Regulon: NagR regulon
Species: Bacillus amyloliquefaciens FZB42
Database: RegPrecise 3
Biological process: N-acetylglucosamine utilization
Effector: N-acetylglucosamine-6-phosphate
Regulator family: GntR/Others
Regulator locus tag: RBAM_032220
Regulog: NagR - Bacillales
Regulator type: Transcription factor
Regulation mode: repressor
Size: 4 genes in 2 operons
Method: comparative genomics reconstruction; positions are relative to the first gene's start codon

Regulated operons:
- nagP. Site: AAATTGGTATAGATCACTAG at -66 (score 5.8). Genes: nagP (RBAM_007900): PTS system, N-acetylglucosamine-specific IIB component (EC 2.7.1.69) / PTS system, N-acetylglucosamine-specific IIC component (EC 2.7.1.69).
- nagA-nagB-nagR. Site: TAACTGGTCTAGATAACTAG at -73 (score 6.2). Genes: nagA (RBAM_032200): N-acetylglucosamine-6-phosphate deacetylase (EC 3.5.1.25); nagB (RBAM_032210): Glucosamine-6-phosphate deaminase (EC 3.5.99.6); nagR (RBAM_032220): Transcriptional regulator of N-acetylglucosamine utilization, GntR.
